The Na+/H+ Antiporter-E (NhaE) Family (TC 2.A.111)
==================================================

Transporter Classification Database family. Class 2: Electrochemical Potential-driven Transporters; subclass 2.A: Porters (uniporters, symporters, antiporters). Superfamily: IT Superfamily. 5 transport systems.

2.A.111.1.1  Probable Na+/H+ antiporter, NhaE of 489 aa.
Example: NhaE of Leptospira interrogans [Spirochaetes]
Substrates: proton, sodium atom
Protein: Q8F285 - Putative Transporter - Leptospira interrogans - 12 TMS - Membrane / Multi-pass membrane protein
PMIDs: 12712204

2.A.111.1.2  Na+ /Li+ /H+ antiporter, NhaE (Sousa et al. 2013).
Example: NhaE of Neisseria meningitidis [β-Proteobacteria]
Substrates: lithium(1+), sodium(1+), proton
Protein: Q9K0M2 - Putative uncharacterized protein - Neisseria meningitidis serogroup B (strain MC58) - 12 TMS

2.A.111.1.3  Na+/H+ antiporter, NhaD of 527 aas. Confers resistance to Na+, but not to Li+ (Melo et al. 2005).
Example: NhaD of Rhodothermus marinus (Q4QSA9) [Bacteroidetes]
Substrates: proton, sodium atom
Protein: Q4QSA9 - Putative NhaD type antiporter - Rhodothermus marinus - 12 TMS

2.A.111.2.1  NhaE homologue of 428 aas and 12 TMSs PF07399; CL0182; IT superfamily).
Example: NhaE homologue of Roseateles depolymerans [Proteobacteria]
Protein: Q9F206 - ORF428 protein - Roseateles depolymerans - 12 TMS

2.A.111.2.2  NhaE homologue of 450 aas and 11-12 TMSs.
Example: NhaE homologue of Chlamydophila caviae [Chlamydiae]
Protein: Q821X2 - Uncharacterized protein - Chlamydophila caviae (strain GPIC) - 11 TMS